4-iodo-2,5-dimethoxyphenylisopropylamine
Homo sapiens, Comparative Toxicogenomics Database, MeSH C015952

4-iodo-2,5-dimethoxyphenylisopropylamine results in increased activity of protein:
- ABCB1 (PMID 23273999)
- ABCG2 (PMID 30083819)

4-iodo-2,5-dimethoxyphenylisopropylamine binds to protein:
- HTR2A, HTR2C (PMID 9857084)

Interactions in context:
- 1-(8-bromobenzo(1,2-b;4,5-b')difuran-4-yl)-2-aminopropane inhibits the reaction [4-iodo-2,5-dimethoxyphenylisopropylamine binds to HTR2A protein] (PMID 9857084)
- 4-iodo-2,5-dimethoxyphenylisopropylamine binds to and results in increased activity of HTR2A protein (PMID 16314884)
- HTR2A gene SNP results in decreased susceptibility to 4-iodo-2,5-dimethoxyphenylisopropylamine (PMID 16314884)
- HTR2A protein affects the susceptibility to 4-iodo-2,5-dimethoxyphenylisopropylamine (PMID 16314884)
- 1-(8-bromobenzo(1,2-b;4,5-b')difuran-4-yl)-2-aminopropane inhibits the reaction [4-iodo-2,5-dimethoxyphenylisopropylamine binds to HTR2C protein] (PMID 9857084)
